Organism: Homo sapiens
EC: 2.2.1.1
General function: Involved in catalytic activity
Specific function: Plays an essential role in total transketolase activity and cell proliferation in cancer cells; after transfection with anti-TKTL1 siRNA, total transketolase activity dramatically decreases and proliferation was significantly inhibited in cancer cells. Plays a pivotal role in carcinogenesis.
Domains: Transket_pyr (PF02779), Transketolase_C (PF02780), Transketolase_N (PF00456)

Reactions:
reaction R01067 (experimental data)
reaction R01641 (experimental data)
reaction R01830 (experimental data)
reaction R06590 (experimental data)

Pathways:
Pentose phosphate pathway (map00030)

Associated metabolites:
Calcium; Thiamine pyrophosphate; Sedoheptulose; Magnesium; D-Ribulose 5-phosphate; Xylulose 5-phosphate; D-Sedoheptulose 7-phosphate; D-Erythrose 4-phosphate; D-Ribose 5-phosphate; Beta-D-Fructose 6-phosphate; Glyceraldehyde 3-phosphate; Aminofructose 6-phosphate; Iminoerythrose 4-phosphate

Gene Ontology:
Cellular component: cytoplasm
Function: catalytic activity
Molecular function: metal ion binding; transketolase activity
Process: metabolic process

References:
PMID 14702039, PMID 15489334, PMID 11230166, PMID 18083107, PMID 17321041

Protein: Transketolase-like protein 2 (gene TKTL2, UniProt Q9H0I9, HMDBP07254, locus 4q32.2)